ATP6V1E1 (ATPase, H+ transporting, lysosomal 31kDa, V1 subunit E1)
Signalling relations curated in SPIKE. Organism: Homo sapiens.

Interacts with: ATP6V1G2 (Y2H) [PMID 14667819, 17145710]; HNRNPK (IP) [PMID 16713569]; ATP6V1G1 (IP) [PMID 14667819, 16169070]; MCC (Y2H) [PMID 17145710]; ATG5 (Y2H) [PMID 17145710]; ATP6V0D1 (IP) [PMID 16713569]; EPB41 (Y2H) [PMID 17145710]; XRCC6 (IP) [PMID 16169070]